Organism: Homo sapiens
Category: Protein Pathway / Immunological; Apoptosis Signaling; Kinase Signaling; Cellular Response

Description:
Fas ligand is a transmembrane protein part of the tumor necrosis factor (TNF) family. It plays a role in inducing apoptosis and is an important regulator of the immune system. Fas ligand signals through the Fas receptor on target cells. Fas ligand binds to the receptor and forms the death-inducing signalling complex, including the Fas-associated death domain, death-domain associated protein, and caspase-10. Caspases are synthesized as inactive pro-caspases. Caspases are are proteases that cleave their substrates. Caspase-8 is an initiator caspase that is activated in response to pro-apoptotic stimulus and causes a cascade of further caspase activity by cleaving and activating effector caspases, like caspases -3 and -7. Once activated, caspases -3 and -7 cleave downstream proteins. Caspase-8 activity is regulated by CASP8 and FADD-like apoptosis regulator. Kinases activate mitogen-activated protein kinases which activate pro-apoptotic JNK activity.

Proteins:
DNA fragmentation factor subunit alpha (DFFA, O00273); Receptor-interacting serine/threonine-protein kinase 2 (RIPK2, O43353); Tyrosine-protein phosphatase non-receptor type 13 (PTPN13, Q12923); Caspase-7 (CASP7, P55210); Lamin-B1 (LMNB1, P20700); Prelamin-A/C (LMNA, P02545); Rho GDP-dissociation inhibitor 2 (ARHGDIB, P52566); Retinoblastoma-associated protein (RB1, P06400); Poly [ADP-ribose] polymerase 1 (PARP1, P09874); Mitogen-activated protein kinase kinase kinase 1 (MAP3K1, Q13233); FAS-associated death domain protein (FADD, Q13158); CASP8 and FADD-like apoptosis regulator (CFLAR, O15519); Tumor necrosis factor receptor superfamily member 6 (FAS, P25445); Caspase-10 (CASP10, Q92851); FAS-associated factor 1 (FAF1, Q9UNN5); Tumor necrosis factor ligand superfamily member 6 (FASLG, P48023); DNA-dependent protein kinase catalytic subunit (PRKDC, P78527); Death domain-associated protein 6 (DAXX, Q9UER7); Serine/threonine-protein kinase PAK 2 (PAK2, Q13177); Spectrin alpha chain, non-erythrocytic 1 (SPTAN1, Q13813); DNA fragmentation factor subunit beta (DFFB, O76075); Lamin-B2 (LMNB2, Q03252); Caspase-6 (CASP6, P55212); Dual specificity mitogen-activated protein kinase kinase 4 (MAP2K4, P45985); Caspase-8 (CASP8, Q14790); Serine/threonine-protein kinase PAK 1 (PAK1, Q13153); Caspase-3 (CASP3, P42574); Mitogen-activated protein kinase kinase kinase 7 (MAP3K7, O43318); Mitogen-activated protein kinase 8 (MAPK8, P45983); Transcription factor AP-1 (JUN, P05412)

Metabolites:
Phosphate

Regulation:
Caspase-3 (CASP3) activates (+) DNA-dependent protein kinase catalytic subunit (PRKDC)
Caspase-3 (CASP3) activates (+) Retinoblastoma-associated protein (RB1)
Caspase-3 (CASP3) activates (+) PAK1, PAK2 complex (PAK2, PAK1)
Caspase-8 (CASP8) activates (+) Caspase-7 (CASP7)
Tumor necrosis factor ligand superfamily member 6 (FASLG) activates (+) FAS-FAF-FADD-DAXX-Caspase10 complex (DAXX, FADD, FAF1, CASP10, FAS)
FLICE-RIP2 Complex (CFLAR, RIPK2) inhibits (-) FAS-associated death domain protein (FADD)
Caspase-7 (CASP7) activates (+) Mitogen-activated protein kinase kinase kinase 1 (MAP3K1) with phosphate
Caspase-10 (CASP10) activates (+) Caspase-7 (CASP7)
Mitogen-activated protein kinase kinase kinase 1 (MAP3K1) with phosphate activates (+) Dual specificity mitogen-activated protein kinase kinase 4 (MAP2K4) + Phosphate
PAK1, PAK2 complex (PAK2, PAK1) activates (+) Mitogen-activated protein kinase kinase kinase 1 (MAP3K1) with phosphate
Mitogen-activated protein kinase kinase kinase 7 (MAP3K7) activates (+) Dual specificity mitogen-activated protein kinase kinase 4 (MAP2K4) + Phosphate
Death domain-associated protein 6 (DAXX) activates (+) Dual specificity mitogen-activated protein kinase kinase 4 (MAP2K4) + Phosphate
Mitogen-activated protein kinase 8 (MAPK8) with Phosphate activates (+) Transcription factor AP-1 + Phosphate (JUN)
Dual specificity mitogen-activated protein kinase kinase 4 (MAP2K4) + Phosphate activates (+) Mitogen-activated protein kinase 8 (MAPK8) with Phosphate
ICAD, CAD Complex (DFFB, DFFA) activates (+) DNA fragmentation factor subunit beta (DFFB)
FLICE-RIP2 Complex (CFLAR, RIPK2) inhibits (-) Caspase-8 (CASP8)
Pro-Caspase-8 activates (+) Caspase-8
Tyrosine-protein phosphatase non-receptor type 13 (PTPN13) inhibits (-) Caspase-8 (CASP8)
Tyrosine-protein phosphatase non-receptor type 13 (PTPN13) inhibits (-) Fas associated factor 1
Caspase-3 (CASP3) activates (+) Caspase-6 (CASP6)
Caspase-6 (CASP6) activates (+) Lamin A, Lamin b1, Lamin b2 complex (LMNB2, LMNB1, LMNA)
Caspase-3 (CASP3) activates (+) D4-GDI
Caspase-3 (CASP3) activates (+) ICAD, CAD Complex (DFFA, DFFB)
Caspase-3 (CASP3) activates (+) Spectrin alpha chain, non-erythrocytic 1 (SPTAN1)
Caspase-8 (CASP8) activates (+) Caspase-3 (CASP3)
Caspase-3 (CASP3) activates (+) Poly [ADP-ribose] polymerase 1 (PARP1)

References:
PMID 15251123, PMID 12040174, PMID 7528780, PMID 7826947, PMID 7980502, PMID 1713127, PMID 1375228, PMID 7575433, PMID 10462485, PMID 10810093, PMID 16710414, PMID 7538907, PMID 11034606, PMID 21109225, PMID 11717445

Pathway: FAS signaling pathway ( CD95 ) (SMP0069695, PW070709)